Carbapenem biosynthesis (SABIO-RK pathway)

1. Phosphate + NADP+ + L-Glutamate 5-semialdehyde <-> H+ + NADPH + L-Glutamyl 5-phosphate
   glutamate-5-semialdehyde dehydrogenase (EC 1.2.1.41): Pseudomonas aeruginosa
2. L-Glutamate 5-semialdehyde <-> H2O + (S)-1-Pyrroline-5-carboxylate
3. ATP + L-Glutamate <-> ADP + L-Glutamyl 5-phosphate
   glutamate 5-kinase (EC 2.7.2.11): Escherichia coli proB (P0A7B5); Leishmania donovani G5K (A0A0R6Y3I5); Vigna aconitifolia P32296
   inhibitors (-): 3,4-Dehydro-L-proline; 3,4-Dehydroproline; ADP; AMP; D-Fructose 6-phosphate; L-4-Thioproline; L-Azetidine 2-carboxylic acid; L-Proline; Proline
   cofactors: Mg2+
4. H2O + Malonyl-CoA + (S)-1-Pyrroline-5-carboxylate <-> Coenzyme A + CO2 + (2S,5S)-5-Carboxymethylproline
   carboxymethylproline synthase (EC 2.3.1.226): Erwinia carotovora carB (Q9XB60)
5. H2O + Coenzyme A <-> Adenosine 3',5'-bisphosphate + 4'-Phosphopantetheine
   In phosphorous-containing anhydrides (EC 3.6.1): Arabidopsis thaliana NUDT15 (Q8GYB1), NUDT11 (Q8LET2)
   NAD+ diphosphatase (EC 3.6.1.22): Arabidopsis thaliana NUDT11 (Q8LET2)
   8-oxo-dGTP diphosphatase (EC 3.6.1.55): Arabidopsis thaliana NUDT25 (Q9C6Z2); Saccharomyces cerevisiae
   cofactors: Mg2+